PA1520 regulon
Pseudomonas fluorescens Pf-5, RegPrecise 3

Biological process: Xanthine utilization; Allantoin utilization
Regulator family: GntR/Others
Regulator locus tag: PFL_1883
Regulog: PA1520 - Pseudomonadaceae
Regulator type: Transcription factor
Size: 16 genes in 8 operons
Method: comparative genomics reconstruction; positions are relative to the first gene's start codon

Regulated operons:
Operon PA1519
  Site: TTGTATACAA at -146 (score 4.7)
  PA1519 (PFL_4364): Xanthine/uracil/thiamine/ascorbate permease family protein
Operon PA1520
  Site: TTGTGTACAA at -104 (score 4.8)
  PA1520 (PFL_1883): Transcriptional regulator, GntR family
Operon gcl-hyi-garR
  Sites: TTGTATACAA at -175 (score 4.7); TTGTATACAA at -36 (score 4.7)
  gcl (PFL_1701): Glyoxylate carboligase (EC 4.1.1.47)
  hyi (PFL_1700): Hydroxypyruvate isomerase (EC 5.3.1.22)
  garR (PFL_1699): 2-hydroxy-3-oxopropionate reductase (EC 1.1.1.60)
Operon PA1518
  Sites: TTGTATACAA at -337 (score 4.7); TTGTGTACAA at -142 (score 4.8)
  PA1518 (PFL_4365): 5-hydroxyisourate hydrolase
Operon PA1517-uraO-alc-allA-PA1513-PA1507
  Sites: TTGTACACAA at -291 (score 4.8); TTGTATACAA at -96 (score 4.7)
  PA1517 (PFL_4366): putative uricase
  uraO (PFL_4367): Urate oxidase (EC 1.7.3.3)
  alc (PFL_4368): Allantoicase (EC 3.5.3.4)
  allA (PFL_4369): Ureidoglycolate hydrolase (EC 3.5.3.19)
  PA1513 (PFL_4370): conserved hypothetical membrane protein, paralogue of Y20848
  PA1507 (PFL_4371): Xanthine/uracil permease
Operon PA1503
  Sites: TTGTATACAA at -161 (score 4.7); TTGTATACAA at -22 (score 4.7)
  PA1503 (PFL_1702): GlcG protein
Operon PA2938
  Site: ATGTGTACAA at 12 (score 4.1)
  PA2938 (PFL_2039): Xanthine/uracil permease family protein
Operon PA0476-PSEEN1659
  Sites: CTGTACACAA at -428 (score 4.6); TTGTATACAA at -168 (score 4.7)
  PA0476 (PFL_1853): Hydantoin permease
  PSEEN1659 (PFL_1852): Hydantoin racemase (EC 5.1.99.-)
